# 8-amino-7-oxononanoate carboxylating dehydrogenase
EC 2.6.1.121
Class: Transferases > Transferring nitrogenous groups > Transaminases
Systematic name: (8S)-8-amino-7-oxononanoate:[protein]-L-lysine aminotransferase (N-carboxylating)
Also called: bioU (gene name)

Reaction:
* (8S)-8-amino-7-oxononanoate + [protein]-L-lysine + CO2 = (7R,8S)-8-amino-7-(carboxyamino)nonanoate + [protein]-(S)-2-amino-6-oxohexanoate (overall reaction)
* (1a) (8S)-8-amino-7-oxononanoate + [protein]-L-lysine + NAD(P)H + H+ = [protein]-N6-[(2S,3R)-2-amino-8-carboxyoctan-3-yl]-L-lysine + H2O + NAD(P)+
* (1b) [protein]-N6-[(2S,3R)-2-amino-8-carboxyoctan-3-yl]-L-lysine + CO2 + H2O + NAD(P)+ = (7R,8S)-8-amino-7-(carboxyamino)nonanoate + [protein]-(S)-2-amino-6-oxohexanoate + NAD(P)H + H+

Reactions in KEGG:
* 8-Amino-7-oxononanoate + Protein lysine + CO2 <=> 8-Amino-7-(carboxyamino)nonanoate + [Protein]-(S)-2-amino-6-oxohexanoate (R12935)
* (8S)-8-Amino-7-oxononanoate + Protein lysine + CO2 <=> (7R,8S)-8-Amino-7-(carboxyamino)nonanoate + [Protein]-(S)-2-amino-6-oxohexanoate (R12948)
* (8S)-8-Amino-7-oxononanoate + Protein lysine + NADPH + H+ <=> [Protein]-N6-[(2S,3R)-2-amino-8-carboxyoctan-3-yl]-L-lysine + H2O + NADP+ (R12949)
* (8S)-8-Amino-7-oxononanoate + Protein lysine + NADH + H+ <=> [Protein]-N6-[(2S,3R)-2-amino-8-carboxyoctan-3-yl]-L-lysine + H2O + NAD+ (R12952)
* [Protein]-N6-[(2S,3R)-2-amino-8-carboxyoctan-3-yl]-L-lysine + CO2 + H2O + NADP+ <=> (7R,8S)-8-Amino-7-(carboxyamino)nonanoate + [Protein]-(S)-2-amino-6-oxohexanoate + NADPH + H+ (R12950)
* [Protein]-N6-[(2S,3R)-2-amino-8-carboxyoctan-3-yl]-L-lysine + CO2 + H2O + NAD+ <=> (7R,8S)-8-Amino-7-(carboxyamino)nonanoate + [Protein]-(S)-2-amino-6-oxohexanoate + NADH + H+ (R12953)

Substrates:
* (8S)-8-amino-7-oxononanoate; [protein]-L-lysine; CO2; NADH; NADPH; H+; [protein]-N6-[(2S,3R)-2-amino-8-carboxyoctan-3-yl]-L-lysine; H2O; NAD+; NADP+

Products:
* (7R,8S)-8-amino-7-(carboxyamino)nonanoate; [protein]-(S)-2-amino-6-oxohexanoate; [protein]-N6-[(2S,3R)-2-amino-8-carboxyoctan-3-yl]-L-lysine; H2O; NAD+; NADP+; NADH; NADPH; H+

Pathways:
* Biotin metabolism (map00780)
* Metabolic pathways (map01100)

Comment:
* The enzyme, which participates in biotin biosynthesis, is found in haloarchaea and some cyanobacteria. It forms a conjugant between (7R,8S)-8-amino-7-oxononanoate and an internal lysine residue and catalyses multiple reactions, including a reduction, a carboxylation of the epsilon-amino group of the lysine residue, and an oxidative cleavage of the conjugate to release (7R,8S)-8-amino-7-(carboxyamino)nonanoate. During this process the lysine residue serves as an amino donor and is converted to (S)-2-amino-6-oxohexanoate, resulting in inactivation of the enzyme following a single turnover. cf. EC 2.6.1.105, lysine---8-amino-7-oxononanoate transaminase.

Orthologs:
* 8-amino-7-oxononanoate carboxylating dehydrogenase (bioU, K25570)

History:
* EC 2.6.1.121 created 2021

References:
* Sakaki K et al. A suicide enzyme catalyzes multiple reactions for biotin biosynthesis in cyanobacteria. Nat Chem Biol 16:415-422 (2020) PMID:32042199
